Organism: Homo sapiens

Components:
APC (Adenomatous polyposis coli protein, UniProt P25054)
CSNK1A1 (Casein kinase I isoform alpha, UniProt P48729)
GSK3A (Glycogen synthase kinase-3 alpha, UniProt P49840), 1 copy
AXIN2 (Axin-2, UniProt Q9Y2T1), 1 copy

EC: 2.7.11.1, 2.7.11.26
Rhea reactions: RHEA:17989, RHEA:46608
Evidence: biological system reconstruction evidence based on inference from background scientific knowledge used in manual assertion (ECO:0005547)
References: PMID 23169527, PMID 25200911

Complex: Beta-catenin destruction core complex, APC-AXIN2-GSK3A variant
Complex Portal accession: CPX-441

Phosphorylates cytoplasmic beta-catenin (CTNNB1) by CSNK1A1 and glycogen synthase kinase 3 (GSK3) in the absence of WNT-signalling, thus positively controlling its continuous proteasome-mediated degradation. CSNK1A1 phosphorylates CTNNB1 on Ser-45 and primes successive phosphorylation of Thr-41, Ser-37, and Ser-33 by GSK3. Phosphorylation of CTNNB1 promotes its subsequent ubiquitination which targets the protein for degradation by the proteasome. Without Wnt, Axin is also phosphorylated by GSK3, and thereby kept in an active (‘open’) conformation for beta-catenin binding and degradation. Upon Wnt stimulation, the ternary WNT-FZ-LRP6 complex is formed and recruits the scaffold protein DVL and the beta-catenin destruction complex. As a result, GSK3 is inhibited, CTNNB1 is not ubiquitinated and accumulates in the nucleus, where it acts as a coactivator for transcription factors of the TCF/LEF family, leading to activation of Wnt responsive genes. GSK3A is normally excluded from the nucleus and appears to only accumulate there, and regulate CTNNB1 levels, following activation of calpain in response to calcium levels.

Properties: Axin serves as scaffold of this complex and binds directly to all complex components.

Gene Ontology: proteasome-mediated ubiquitin-dependent protein catabolic process (GO:0043161); protein serine/threonine kinase activity (GO:0004674); beta-catenin binding (GO:0008013); beta-catenin destruction complex (GO:0030877)